Reaction: Diphosphate + IMP <-> 5-Phospho-alpha-D-ribose 1-diphosphate + Hypoxanthine (SABIO-RK)

Escherichia coli: xanthine phosphoribosyltransferase (EC 2.4.2.22), gpt (P0A9M5). Source: Crystal structure of Escherichia coli xanthine phosphoribosyltransferase (PMID 9100006).
  - 5-Phospho-alpha-D-ribose 1-diphosphate + Hypoxanthine => IMP + Diphosphate; cofactor Mg2+; recombinant; 25 °C; concentration(Mg2+) 0.1 M, concentration(5-Phospho-alpha-D-ribose 1-diphosphate) 0.0017 M, kcat/Km(Hypoxanthine) 6e+05 ± 1.2e+05 M^-1 s^-1, kcat 54.8 ± 4.3 s^-1, Km(Hypoxanthine) 9.08e-05 ± 1.13e-05 M
Homo sapiens: hypoxanthine phosphoribosyltransferase (EC 2.4.2.8).
  - Hypoxanthine + 5-Phospho-alpha-D-ribose 1-diphosphate => IMP + Diphosphate; rate law Michaelis-Menten; recombinant; pH 7.4, 30 °C; kcat 5.7 s^-1, kcat/Km(Hypoxanthine) 5.502e+06 M^-1 s^-1, concentration(Hypoxanthine) 0 to 0.0001 M, concentration(5-Phospho-alpha-D-ribose 1-diphosphate) 0.001 M, Km(Hypoxanthine) 1.036e-06 M
Homo sapiens: hypoxanthine phosphoribosyltransferase (EC 2.4.2.8). Source: Unusual substrate specificity of a chimeric hypoxanthine-guanine phosphoribosyltransferase containing segments from the Plasmodium falciparum and human enzymes (PMID 10833458).
  - 5-Phospho-alpha-D-ribose 1-diphosphate + Hypoxanthine => Diphosphate + IMP; concentration(5-Phospho-alpha-D-ribose 1-diphosphate) 0.003 M, kcat 0.073 s^-1, concentration(Hypoxanthine) 2.5e-06 to 0.0001 M, Km(Hypoxanthine) 1.452e-06 M, kcat/Km(Hypoxanthine) 5e+04 M^-1 s^-1
  - 5-Phospho-alpha-D-ribose 1-diphosphate + Hypoxanthine => IMP + Diphosphate; Km(5-Phospho-alpha-D-ribose 1-diphosphate) 0.0004444 M, concentration(5-Phospho-alpha-D-ribose 1-diphosphate) 0.0001 to 0.003 M, kcat/Km(5-Phospho-alpha-D-ribose 1-diphosphate) 164 M^-1 s^-1, kcat 0.073 s^-1, concentration(Hypoxanthine) 0.0001 M
Homo sapiens: hypoxanthine phosphoribosyltransferase (EC 2.4.2.8), HPRT1 (P00492). Source: Ternary complex structure of human HGPRTase, PRPP, Mg2+, and the inhibitor HPP reveals the involvement of the flexible loop in substrate binding (PMID 10338013).
  - Hypoxanthine + 5-Phospho-alpha-D-ribose 1-diphosphate => Diphosphate + IMP; cofactor Mg2+; kcat 1.7 to 1.9 ± 0.2 s^-1, kcat/Km(Hypoxanthine) 4.4e+05 M^-1 s^-1, concentration(Mg2+) 0.012 M, concentration(Hypoxanthine) 0 to 0.0001 M, Km(5-Phospho-alpha-D-ribose 1-diphosphate) 9.5e-05 ± 2.2e-05 M, concentration(5-Phospho-alpha-D-ribose 1-diphosphate) 0 to 0.001 M, Km(Hypoxanthine) 3.9e-06 ± 4e-06 M, kcat/Km(5-Phospho-alpha-D-ribose 1-diphosphate) 2e+04 M^-1 s^-1
  - IMP + Diphosphate => 5-Phospho-alpha-D-ribose 1-diphosphate + Hypoxanthine; cofactor Mg2+; kcat/Km(Diphosphate) 1200 M^-1 s^-1, concentration(Mg2+) 0.005 M, concentration(IMP) 0 to 0.0001 M, kcat 0.036 to 0.037 ± 0.003 s^-1, Km(IMP) 1.14e-05 ± 1.6e-06 M, Km(Diphosphate) 3.09e-05 ± 7.2e-06 M, concentration(Diphosphate) 0 to 0.0005 M, kcat/Km(IMP) 3200 M^-1 s^-1
Homo sapiens: hypoxanthine phosphoribosyltransferase (EC 2.4.2.8), HPRT1 (P00492). Source: Unusual substrate specificity of a chimeric hypoxanthine-guanine phosphoribosyltransferase containing segments from the Plasmodium falciparum and human enzymes (PMID 10833458).
  - 5-Phospho-alpha-D-ribose 1-diphosphate + Hypoxanthine => Diphosphate + IMP; rate law Michaelis-Menten; recombinant; pH 7.4, 30 °C; kcat/Km(5-Phospho-alpha-D-ribose 1-diphosphate) 1.73e+05 M^-1 s^-1, kcat 5.7 s^-1, Km(5-Phospho-alpha-D-ribose 1-diphosphate) 3.288e-05 M, concentration(5-Phospho-alpha-D-ribose 1-diphosphate) 0 to 0.001 M, concentration(Hypoxanthine) 0.0001 M
Leishmania tarentolae: hypoxanthine phosphoribosyltransferase (EC 2.4.2.8), hgprt (Q9NJI5). Source: Cloning, characterization and preliminary crystallographic analysis of Leishmania hypoxanthine-guanine phosphoribosyltransferase (PMID 12147338).
  - Hypoxanthine + 5-Phospho-alpha-D-ribose 1-diphosphate => IMP + Diphosphate; recombinant; pH 7.4, 25 °C; concentration(Hypoxanthine) 3e-06 to 0.0001 M, Vmax 9.5e-08 mol/s, concentration(5-Phospho-alpha-D-ribose 1-diphosphate) 0.001 M, Km(Hypoxanthine) 4.4e-06 M
  - Hypoxanthine + 5-Phospho-alpha-D-ribose 1-diphosphate => Diphosphate + IMP; recombinant; pH 7.4, 25 °C; Vmax 8.667e-08 mol/s, concentration(5-Phospho-alpha-D-ribose 1-diphosphate) 1e-05 to 0.001 M, Km(5-Phospho-alpha-D-ribose 1-diphosphate) 0.0001376 M, concentration(Hypoxanthine) 0.0001 M
Rattus norvegicus: hypoxanthine phosphoribosyltransferase (EC 2.4.2.8).
  - Hypoxanthine + 5-Phospho-alpha-D-ribose 1-diphosphate => IMP + Diphosphate; rate law Competitive inhibition; 37 °C; Ki(Guanine) 4e-06 M, concentration(Hypoxanthine) 2e-06 to 2e-05 M
  - 5-Phospho-alpha-D-ribose 1-diphosphate + Hypoxanthine => Diphosphate + IMP; rate law Competitive inhibition; 37 °C; concentration(Hypoxanthine) 2e-06 to 2e-05 M, Ki(Cytidine) 0.00125 M
  - 5-Phospho-alpha-D-ribose 1-diphosphate + Hypoxanthine => IMP + Diphosphate; rate law Competitive inhibition; 37 °C; concentration(Hypoxanthine) 2e-06 to 2e-05 M, Ki(Uridine) 0.00021 M
  - 5-Phospho-alpha-D-ribose 1-diphosphate + Hypoxanthine => Diphosphate + IMP; rate law Competitive inhibition; 37 °C; Ki(Deoxyguanosine) 2e-05 M, concentration(Hypoxanthine) 2e-06 to 2e-05 M
  - 5-Phospho-alpha-D-ribose 1-diphosphate + Hypoxanthine => Diphosphate + IMP; rate law Competitive inhibition; 37 °C; Ki(Deoxyadenosine) 4e-05 M, concentration(Hypoxanthine) 2e-06 to 2e-05 M
  - 5-Phospho-alpha-D-ribose 1-diphosphate + Hypoxanthine => Diphosphate + IMP; rate law Competitive inhibition; 37 °C; concentration(Hypoxanthine) 2e-06 to 2e-05 M, Ki(Dipyridamole) 2e-07 M
  - Hypoxanthine + 5-Phospho-alpha-D-ribose 1-diphosphate => IMP + Diphosphate; rate law Competitive inhibition; 37 °C; concentration(Hypoxanthine) 2e-06 to 2e-05 M, Ki(Cytochalasin B) 3e-06 M
Rattus norvegicus: hypoxanthine phosphoribosyltransferase (EC 2.4.2.8), Hprt1 (P27605). Source: Purine and pyrimidine transport by cultured Novikoff cells. Specificities and mechanism of transport and relationship to phosphoribosylation (PMID 168203).
  - Hypoxanthine + 5-Phospho-alpha-D-ribose 1-diphosphate => IMP + Diphosphate; tissue Novikoff hepatoma cell; rate law Michaelis-Menten; pH 7.4, 37 °C; concentration(Hypoxanthine) 3.5e-07 to 4.25e-06 M, Km(Hypoxanthine) 1.7e-06 to 2e-06 M, concentration(5-Phospho-alpha-D-ribose 1-diphosphate) 0.0005 M, Vmax 4e-11 to 7.5e-11 mol/s
  - 5-Phospho-alpha-D-ribose 1-diphosphate + Hypoxanthine => IMP + Diphosphate; tissue Novikoff hepatoma cell; rate law Michaelis-Menten; 37 °C; Km(Hypoxanthine) 5e-06 to 8e-06 M, Vmax 1.167e-12 to 1.667e-12 mol/s, concentration(Hypoxanthine) 2e-06 to 2e-05 M
  - 5-Phospho-alpha-D-ribose 1-diphosphate + Hypoxanthine => IMP + Diphosphate; tissue Novikoff hepatoma cell; inhibited by Guanosine; rate law Competitive inhibition; 37 °C; concentration(Hypoxanthine) 2e-06 to 2e-05 M, Ki(Guanosine) 3e-05 M
  - 5-Phospho-alpha-D-ribose 1-diphosphate + Hypoxanthine => Diphosphate + IMP; tissue Novikoff hepatoma cell; inhibited by Inosine; rate law Competitive inhibition; 37 °C; Ki(Inosine) 5e-05 M, concentration(Hypoxanthine) 2e-06 to 2e-05 M
  - Hypoxanthine + 5-Phospho-alpha-D-ribose 1-diphosphate => IMP + Diphosphate; tissue Novikoff hepatoma cell; inhibited by Adenosine; rate law Competitive inhibition; 37 °C; Ki(Adenosine) 5e-05 M, concentration(Hypoxanthine) 2e-06 to 2e-05 M
  - Hypoxanthine + 5-Phospho-alpha-D-ribose 1-diphosphate => Diphosphate + IMP; tissue Novikoff hepatoma cell; inhibited by Deoxyinosine; rate law Competitive inhibition; 37 °C; Ki(Deoxyinosine) 2e-05 M, concentration(Hypoxanthine) 2e-06 to 2e-05 M
  - Hypoxanthine + 5-Phospho-alpha-D-ribose 1-diphosphate => Diphosphate + IMP; tissue Novikoff hepatoma cell; inhibited by Thymidine; rate law Competitive inhibition; 37 °C; Ki(Thymidine) 0.0002 M, concentration(Hypoxanthine) 2e-06 to 2e-05 M
Saccharomyces cerevisiae: hypoxanthine phosphoribosyltransferase (EC 2.4.2.8).
  - 5-Phospho-alpha-D-ribose 1-diphosphate + Hypoxanthine => Diphosphate + IMP; rate law Michaelis-Menten; pH 8.5, 30 °C; concentration(Hypoxanthine) 0 to 0.0002 M, concentration(5-Phospho-alpha-D-ribose 1-diphosphate) 0.0005 M, Km(Hypoxanthine) 2.3e-05 M, Vmax 0.0001383 katal g^-1
  - 5-Phospho-alpha-D-ribose 1-diphosphate + Hypoxanthine => IMP + Diphosphate; rate law Competitive inhibition; pH 8.5, 30 °C; concentration(Hypoxanthine) 0 to 0.0002 M, Vmax 0.0001383 katal g^-1, Ki(Guanine) 1.8e-05 M, Km(Hypoxanthine) 2.3e-05 M, concentration(5-Phospho-alpha-D-ribose 1-diphosphate) 0.0005 M
  - Hypoxanthine + 5-Phospho-alpha-D-ribose 1-diphosphate => IMP + Diphosphate; rate law Michaelis-Menten; pH 8.5, 30 °C; Km(5-Phospho-alpha-D-ribose 1-diphosphate) 5e-05 M, concentration(Hypoxanthine) 0.0002 M, Vmax 0.0001383 katal g^-1, concentration(5-Phospho-alpha-D-ribose 1-diphosphate) 0 to 0.0005 M
  - 5-Phospho-alpha-D-ribose 1-diphosphate + Hypoxanthine => Diphosphate + IMP; rate law Ordered Bi Bi; pH 7.4, 38 °C; Vmax 2.833e-06 ± 2.333e-07 mol s^-1 g^-1, concentration(5-Phospho-alpha-D-ribose 1-diphosphate) 3.9e-05 to 0.000154 M, Ki(5-Phospho-alpha-D-ribose 1-diphosphate) 5.2e-05 ± 7e-06 M, concentration(Hypoxanthine) 1.2e-05 to 0.000186 M, Km(Hypoxanthine) 2.6e-05 ± 2e-06 M, Km(5-Phospho-alpha-D-ribose 1-diphosphate) 4.7e-05 ± 5e-06 M
  - Hypoxanthine + 5-Phospho-alpha-D-ribose 1-diphosphate => IMP + Diphosphate; rate law Substrate inhibition; pH 7.4, 38 °C; concentration(Hypoxanthine) 1.2e-05 to 0.000186 M, Ki(Hypoxanthine) 6.4e-05 ± 5e-06 M, Vmax 2.833e-06 ± 2.333e-07 mol s^-1 g^-1, concentration(5-Phospho-alpha-D-ribose 1-diphosphate) 3.9e-05 to 0.000154 M
Thermoanaerobacter tengcongensis: hypoxanthine phosphoribosyltransferase (EC 2.4.2.8), Hpt (Q8R7L0). Source: Cloning, purification, and characterization of thermostable hypoxanthine-guanine phosphoribosyltransferase from Thermoanaerobacter tengcongensis (PMID 14965769).
  - 5-Phospho-alpha-D-ribose 1-diphosphate + Hypoxanthine => IMP + Diphosphate; rate law Michaelis-Menten; recombinant; pH 7.4, 25 °C; Km(Hypoxanthine) 2.4e-06 M, kcat/Km(Hypoxanthine) 1.75e+06 M^-1 s^-1, concentration(5-Phospho-alpha-D-ribose 1-diphosphate) 0.0005 M, kcat 4.12 s^-1, concentration(Hypoxanthine) 1e-05 to 5e-05 M
  - 5-Phospho-alpha-D-ribose 1-diphosphate + Hypoxanthine => Diphosphate + IMP; rate law Michaelis-Menten; recombinant; pH 7.4, 37 °C; concentration(5-Phospho-alpha-D-ribose 1-diphosphate) 0.0005 M, kcat/Km(Hypoxanthine) 2.51e+06 M^-1 s^-1, kcat 7.97 s^-1, concentration(Hypoxanthine) 1e-05 to 5e-05 M, Km(Hypoxanthine) 3.3e-06 M
  - 5-Phospho-alpha-D-ribose 1-diphosphate + Hypoxanthine => IMP + Diphosphate; rate law Michaelis-Menten; recombinant; pH 7.4, 50 °C; concentration(Hypoxanthine) 1e-05 to 5e-05 M, kcat 15.9 s^-1, concentration(5-Phospho-alpha-D-ribose 1-diphosphate) 0.0005 M, kcat/Km(Hypoxanthine) 5.94e+06 M^-1 s^-1, Km(Hypoxanthine) 2.7e-06 M
  - Hypoxanthine + 5-Phospho-alpha-D-ribose 1-diphosphate => Diphosphate + IMP; rate law Michaelis-Menten; recombinant; pH 7.4, 25 °C; concentration(Hypoxanthine) 0.0001 M, Km(5-Phospho-alpha-D-ribose 1-diphosphate) 0.000123 M, kcat 4.12 s^-1, kcat/Km(5-Phospho-alpha-D-ribose 1-diphosphate) 3.3e+04 M^-1 s^-1, concentration(5-Phospho-alpha-D-ribose 1-diphosphate) 4e-05 to 0.00014 M
  - 5-Phospho-alpha-D-ribose 1-diphosphate + Hypoxanthine => Diphosphate + IMP; rate law Michaelis-Menten; recombinant; pH 7.4, 37 °C; Km(5-Phospho-alpha-D-ribose 1-diphosphate) 0.000119 M, concentration(5-Phospho-alpha-D-ribose 1-diphosphate) 4e-05 to 0.00014 M, concentration(Hypoxanthine) 0.0001 M, kcat/Km(5-Phospho-alpha-D-ribose 1-diphosphate) 6.7e+04 M^-1 s^-1, kcat 7.97 s^-1
  - 5-Phospho-alpha-D-ribose 1-diphosphate + Hypoxanthine => Diphosphate + IMP; rate law Michaelis-Menten; recombinant; pH 7.4, 50 °C; concentration(Hypoxanthine) 0.0001 M, kcat/Km(5-Phospho-alpha-D-ribose 1-diphosphate) 1.15e+05 M^-1 s^-1, concentration(5-Phospho-alpha-D-ribose 1-diphosphate) 4e-05 to 0.00014 M, Km(5-Phospho-alpha-D-ribose 1-diphosphate) 0.000138 M, kcat 15.9 s^-1
Trypanosoma cruzi: hypoxanthine phosphoribosyltransferase (EC 2.4.2.8), HGPRTase (Q27796). Source: Interactions at the dimer interface influence the relative efficiencies for purine nucleotide synthesis and pyrophosphorolysis in a phosphoribosyltransferase (PMID 14698288).
  - 5-Phospho-alpha-D-ribose 1-diphosphate + Hypoxanthine => IMP + Diphosphate; recombinant; pH 7.5, 37 °C; concentration(Hypoxanthine) 0 to 4.3e-05 M, Km(5-Phospho-alpha-D-ribose 1-diphosphate) 3.24e-05 ± 3.1e-06 M, kcat/Km(5-Phospho-alpha-D-ribose 1-diphosphate) 7.2e+05 M^-1 s^-1, kcat 23 s^-1, concentration(5-Phospho-alpha-D-ribose 1-diphosphate) 0 to 0.000162 M, kcat/Km(Hypoxanthine) 2.66e+06 M^-1 s^-1, Km(Hypoxanthine) 8.6e-06 ± 1e-06 M, kcat 23 s^-1
  - Hypoxanthine + 5-Phospho-alpha-D-ribose 1-diphosphate => Diphosphate + IMP; Km(5-Phospho-alpha-D-ribose 1-diphosphate) 0.000224 ± 1.3e-05 M, kcat 22 s^-1, kcat/Km(5-Phospho-alpha-D-ribose 1-diphosphate) 9.4e+04 M^-1 s^-1, concentration(5-Phospho-alpha-D-ribose 1-diphosphate) 0 to 0.00112 M, Km(Hypoxanthine) 3.81e-05 ± 4.3e-06 M, concentration(Hypoxanthine) 0 to 0.0001905 M, kcat/Km(Hypoxanthine) 5.8e+05 M^-1 s^-1, kcat 21 s^-1
  - Hypoxanthine + 5-Phospho-alpha-D-ribose 1-diphosphate => IMP + Diphosphate; kcat/Km(5-Phospho-alpha-D-ribose 1-diphosphate) 9.1e+04 M^-1 s^-1, concentration(Hypoxanthine) 0 to 0.0002215 M, kcat 44 s^-1, kcat/Km(Hypoxanthine) 8.8e+05 M^-1 s^-1, kcat 39 s^-1, concentration(5-Phospho-alpha-D-ribose 1-diphosphate) 0 to 0.002415 M, Km(5-Phospho-alpha-D-ribose 1-diphosphate) 0.000483 ± 1.7e-05 M, Km(Hypoxanthine) 4.43e-05 ± 2.6e-06 M
  - Hypoxanthine + 5-Phospho-alpha-D-ribose 1-diphosphate => IMP + Diphosphate; concentration(Hypoxanthine) 0 to 0.0002685 M, concentration(5-Phospho-alpha-D-ribose 1-diphosphate) 0 to 0.000113 M, kcat/Km(5-Phospho-alpha-D-ribose 1-diphosphate) 1.7e+05 M^-1 s^-1, kcat 3.8 s^-1, kcat/Km(Hypoxanthine) 8.4e+04 M^-1 s^-1, Km(Hypoxanthine) 5.37e-05 ± 4.1e-06 M, kcat 4.5 s^-1, Km(5-Phospho-alpha-D-ribose 1-diphosphate) 2.26e-05 ± 1.8e-06 M
  - 5-Phospho-alpha-D-ribose 1-diphosphate + Hypoxanthine => IMP + Diphosphate; concentration(Hypoxanthine) 0 to 0.0003055 M, kcat/Km(5-Phospho-alpha-D-ribose 1-diphosphate) 9.7e+04 M^-1 s^-1, kcat/Km(Hypoxanthine) 3.7e+04 M^-1 s^-1, kcat 2 s^-1, concentration(5-Phospho-alpha-D-ribose 1-diphosphate) 0 to 0.0001035 M, Km(5-Phospho-alpha-D-ribose 1-diphosphate) 2.07e-05 ± 2.4e-06 M, kcat 2.3 s^-1, Km(Hypoxanthine) 6.11e-05 ± 6.9e-06 M
  - 5-Phospho-alpha-D-ribose 1-diphosphate + Hypoxanthine => Diphosphate + IMP; concentration(5-Phospho-alpha-D-ribose 1-diphosphate) 0 to 0.000485 M, Km(Hypoxanthine) 9e-06 ± 1.2e-06 M, Km(5-Phospho-alpha-D-ribose 1-diphosphate) 9.7e-05 ± 1.8e-05 M, kcat/Km(Hypoxanthine) 1.3e+06 M^-1 s^-1, kcat/Km(5-Phospho-alpha-D-ribose 1-diphosphate) 1.2e+05 M^-1 s^-1, kcat 12 s^-1, kcat 12 s^-1, concentration(Hypoxanthine) 0 to 4.5e-05 M
  - IMP + Diphosphate => 5-Phospho-alpha-D-ribose 1-diphosphate + Hypoxanthine; recombinant; pH 7.5, 37 °C; concentration(IMP) 0 to 0.0005 M, concentration(Diphosphate) 0 to 0.0005 M, Km(Diphosphate) 3.45e-05 ± 2.2e-06 M, kcat 0.48 s^-1, kcat/Km(IMP) 1.77e+04 M^-1 s^-1, kcat 0.47 s^-1, kcat/Km(Diphosphate) 1.39e+04 M^-1 s^-1, Km(IMP) 2.66e-05 ± 1.5e-06 M
  - Diphosphate + IMP => Hypoxanthine + 5-Phospho-alpha-D-ribose 1-diphosphate; Km(IMP) 3.14e-05 ± 3e-06 M, kcat 0.003 s^-1, concentration(Diphosphate) 0.0005 M, kcat/Km(IMP) 96 M^-1 s^-1
  - Diphosphate + IMP => Hypoxanthine + 5-Phospho-alpha-D-ribose 1-diphosphate; kcat/Km(IMP) 19 M^-1 s^-1, Km(IMP) 0.000106 ± 1e-05 M, concentration(IMP) 0 to 0.0005 M, Km(Diphosphate) 4.84e-05 ± 8.8e-06 M, kcat 0.002 s^-1, concentration(Diphosphate) 0 to 0.0005 M, kcat 0.002 s^-1, kcat/Km(Diphosphate) 41 M^-1 s^-1
  - IMP + Diphosphate => 5-Phospho-alpha-D-ribose 1-diphosphate + Hypoxanthine; concentration(IMP) 0 to 0.00125 M, concentration(Diphosphate) 0 to 0.0005 M, Km(Diphosphate) 7.96e-05 ± 6e-06 M, kcat/Km(IMP) 79 M^-1 s^-1, kcat 0.018 s^-1, kcat/Km(Diphosphate) 230 M^-1 s^-1, Km(IMP) 0.000253 ± 2.1e-05 M, kcat 0.02 s^-1
  - IMP + Diphosphate => 5-Phospho-alpha-D-ribose 1-diphosphate + Hypoxanthine; kcat 0.008 s^-1, kcat 0.007 s^-1, concentration(IMP) 0 to 0.0005 M, Km(Diphosphate) 9.49e-05 ± 8.7e-06 M, concentration(Diphosphate) 0 to 0.0005 M, Km(IMP) 5.39e-05 ± 4.7e-06 M, kcat/Km(IMP) 130 M^-1 s^-1, kcat/Km(Diphosphate) 80 M^-1 s^-1
  - Diphosphate + IMP => Hypoxanthine + 5-Phospho-alpha-D-ribose 1-diphosphate; concentration(Diphosphate) 0 to 0.0005 M, kcat/Km(Diphosphate) 1.52e+04 M^-1 s^-1, kcat 0.53 s^-1, Km(IMP) 0.0074 ± 0.00105 M, kcat 0.4 s^-1, Km(Diphosphate) 2.64e-05 ± 1e-06 M, concentration(IMP) 0 to 0.02 M, kcat/Km(IMP) 72 M^-1 s^-1
Trypanosoma cruzi: hypoxanthine phosphoribosyltransferase (EC 2.4.2.8), HGPRTase (Q27796). Source: Steady-state kinetics of the hypoxanthine phosphoribosyltransferase from Trypanosoma cruzi (PMID 15210120).
  - Hypoxanthine + 5-Phospho-alpha-D-ribose 1-diphosphate => Diphosphate + IMP; rate law Sequential ordered forming a dead end complex; pH 7.5, 37 °C; Km(5-Phospho-alpha-D-ribose 1-diphosphate) 3.08e-05 ± 4.8e-06 M, kcat/Km(Hypoxanthine) 2.65e+06 M^-1 s^-1, Km(Hypoxanthine) 8.63e-06 ± 9.9e-07 M, kcat 23.05 ± 0.15 s^-1, kcat/Km(5-Phospho-alpha-D-ribose 1-diphosphate) 7.5e+05 M^-1 s^-1, concentration(5-Phospho-alpha-D-ribose 1-diphosphate) 2e-05 to 0.000215 M, concentration(Hypoxanthine) 7.5e-06 to 6e-05 M
  - Diphosphate + IMP => 5-Phospho-alpha-D-ribose 1-diphosphate + Hypoxanthine; rate law Sequential ordered forming a dead end complex; pH 7.5, 37 °C; concentration(Diphosphate) 1.56e-05 to 0.0005 M, kcat/Km(Diphosphate) 2.92e+04 M^-1 s^-1, Km(IMP) 1.63e-05 ± 1.4e-06 M, concentration(IMP) 1.56e-05 to 0.0005 M, Km(Diphosphate) 1.62e-05 ± 1.8e-06 M, kcat/Km(IMP) 2.84e+04 M^-1 s^-1, kcat 0.468 ± 0.005 s^-1
  - IMP + Diphosphate => Hypoxanthine + 5-Phospho-alpha-D-ribose 1-diphosphate; Kd(IMP) 6.05e-05 M, concentration(IMP) 5e-05 to 0.003 M, concentration(Enzyme) 0.75 mg/ml, concentration(Diphosphate) 5e-05 to 0.003 M, Kd(Diphosphate) 1.8e-06 M
  - Hypoxanthine + 5-Phospho-alpha-D-ribose 1-diphosphate => Diphosphate + IMP; rate law Competitive product inhibition; pH 7.5, 37 °C; Ki(IMP) 3.71e-05 ± 3.1e-06 M, concentration(5-Phospho-alpha-D-ribose 1-diphosphate) 1e-05 to 0.00032 M, concentration(IMP) 0 to 0.0001 M, concentration(Hypoxanthine) 2.25e-05 M
  - 5-Phospho-alpha-D-ribose 1-diphosphate + Hypoxanthine => IMP + Diphosphate; rate law Competitive product inhibition; pH 7.5, 37 °C; concentration(Hypoxanthine) 2.25e-05 M, concentration(Diphosphate) 0 to 0.0002 M, concentration(5-Phospho-alpha-D-ribose 1-diphosphate) 1e-05 to 0.00032 M, Ki(Diphosphate) 0.000122 ± 6.7e-06 M
  - Diphosphate + IMP => 5-Phospho-alpha-D-ribose 1-diphosphate + Hypoxanthine; rate law Competitive product inhibition; pH 7.5, 37 °C; Ki(5-Phospho-alpha-D-ribose 1-diphosphate) 2.09e-06 ± 1e-07 M, concentration(5-Phospho-alpha-D-ribose 1-diphosphate) 0 to 1e-05 M, concentration(IMP) 5.75e-05 M, concentration(Diphosphate) 1.56e-05 to 0.0005 M
  - Diphosphate + IMP => 5-Phospho-alpha-D-ribose 1-diphosphate + Hypoxanthine; rate law Competitive product inhibition; pH 7.5, 37 °C; concentration(Diphosphate) 4.25e-05 M, concentration(IMP) 1.56e-05 to 0.0005 M, concentration(5-Phospho-alpha-D-ribose 1-diphosphate) 0 to 1e-05 M, Ki(5-Phospho-alpha-D-ribose 1-diphosphate) 1.59e-06 ± 1e-07 M
  - Hypoxanthine + 5-Phospho-alpha-D-ribose 1-diphosphate => IMP + Diphosphate; rate law Noncompetitive product inhibition; pH 7.5, 37 °C; Ki(IMP) 0.000138 ± 9.6e-06 M, concentration(IMP) 0 to 0.0002 M, concentration(Hypoxanthine) 2.8e-06 to 9e-05 M, concentration(5-Phospho-alpha-D-ribose 1-diphosphate) 8e-05 M
  - Hypoxanthine + 5-Phospho-alpha-D-ribose 1-diphosphate => Diphosphate + IMP; rate law Uncompetitive product inhibition; pH 7.5, 37 °C; concentration(Diphosphate) 0 to 0.0004 M, Ki(Diphosphate) 0.00035 ± 9.6e-06 M, concentration(Hypoxanthine) 2.8e-06 to 9e-05 M, concentration(5-Phospho-alpha-D-ribose 1-diphosphate) 8e-05 M
  - Hypoxanthine + 5-Phospho-alpha-D-ribose 1-diphosphate => IMP + Diphosphate; concentration(5-Phospho-alpha-D-ribose 1-diphosphate) 5e-05 to 0.003 M, Kd(Hypoxanthine) 1.3e-06 M, Kd(5-Phospho-alpha-D-ribose 1-diphosphate) 3.23e-05 M, concentration(Hypoxanthine) 5e-05 to 0.003 M, concentration(Enzyme) 0.75 mg/ml